Organism: Homo sapiens
Source: CollecTRI2
Regulator class: DNA-binding transcription factor
Content: signed links from curated resources and from text mining of abstracts (ExTRI2); counts in brackets are statements of an increase or a decrease

Activated targets (2):
- FHIT (fragile histidine triad diadenosine triphosphatase): ExTRI2; PMID 29960902
- XIST (X inactive specific transcript): ExTRI2; PMID 36510989

Repressed targets (2):
- PITPNM3 (PITPNM family member 3): ExTRI2 (0 up, 2 down); PMID 27309477, 29960902
- PITPNM1 (phosphatidylinositol transfer protein membrane associated 1): ExTRI2 (1 up, 1 down); PMID 27309477, 29960902

Regulator: TGIF2LX (TGFB induced factor homeobox 2 like X-linked)
